CBSS-198215.1.peg.1051 (SEED subsystem)

Functional roles, each with the reactions it catalyses.

Ribosomal large subunit pseudouridine synthase C (EC 4.2.1.70)
  Uracil + ribose-5-phosphate <=> H2O + Pseudouridine 5'-phosphate (rxn00776)
Thymidylate kinase (EC 2.7.4.9)
  ATP + dTMP <=> ADP + dTDP (rxn01513)
Aminodeoxychorismate lyase (EC 4.1.3.38)
  ADC => Pyruvate + H+ + ABEE (rxn03841)
3-oxoacyl-[acyl-carrier protein] reductase (EC 1.1.1.100)
  NADP + 2 H+ + R-3-hydroxypalmitoyl-acyl-carrierprotein- <=> NADPH + 3-oxohexadecanoyl-acp (rxn05336)
  NADP + D-3-Hydroxyhexanoyl-[acp] <=> NADPH + 3-Oxohexanoyl-[acp] (rxn05337)
  NADP + (R)-3-Hydroxydecanoyl-[acyl-carrier protein] <=> NADPH + H+ + 3-oxodecanoyl-acp (rxn05338)
  NADP + (R)-3-Hydroxybutanoyl-[acyl-carrier protein] <=> NADPH + Acetoacetyl-ACP (rxn05339)
  NADP + D-3-Hydroxydodecanoyl-[acp] <=> NADPH + 3-oxododecanoyl-acp (rxn05340)
  NADP + (R)-3-Hydroxyoctanoyl-[acyl-carrier protein] <=> NADPH + H+ + 3-oxooctanoyl-acp (rxn05341)
  NADP + HMA <=> NADPH + 3-oxotetradecanoyl-acp (rxn05342)
  NADPH + H+ + 4-methyl-3-oxo-hexanoyl-ACP <=> NADP + 4-methyl-3-hydroxy-hexanoyl-ACP (rxn05360)
  NADPH + H+ + 6-methyl-3-oxo-octanoyl-ACP <=> NADP + 6-methyl-3-hydroxy-octanoyl-ACP (rxn05364)
  NADPH + H+ + 8-methyl-3-oxo-decanoyl-ACP <=> NADP + 8-methyl-3-hydroxy-decanoyl-ACP (rxn05368)
  NADPH + H+ + 10-methyl-3-oxo-dodecanoyl-ACP <=> NADP + 10-methyl-3-hydroxy-dodecanoyl-ACP (rxn05372)
  NADPH + H+ + 12-methyl-3-oxo-tetra-decanoyl-ACP <=> NADP + 12-methyl-3-hydroxy-tetra-decanoyl-ACP (rxn05376)
  NADPH + H+ + 14-methyl-3-oxo-hexa-decanoyl-ACP <=> NADP + 14-methyl-3-hydroxy-hexa-decanoyl-ACP (rxn05380)
  NADPH + H+ + 5-methyl-3-oxo-hexanoyl-ACP <=> NADP + 5-methyl-3-hydroxy-hexanoyl-ACP (rxn05385)
  NADPH + H+ + 7-methyl-3-oxo-octanoyl-ACP <=> NADP + 7-methyl-3-hydroxy-octanoyl-ACP (rxn05389)
  NADPH + H+ + 9-methyl-3-oxo-decanoyl-ACP <=> NADP + 9-methyl-3-hydroxy-decanoyl-ACP (rxn05393)
  NADPH + H+ + 11-methyl-3-oxo-dodecanoyl-ACP <=> NADP + 11-methyl-3-hydroxy-dodecanoyl-ACP (rxn05397)
  NADPH + H+ + 13-methyl-3-oxo-tetra-decanoyl-ACP <=> NADP + 13-methyl-3-hydroxy-tetra-decanoyl-ACP (rxn05401)
  NADPH + H+ + 15-methyl-3-oxo-hexa-decanoyl-ACP <=> NADP + 15-methyl-3-hydroxy-hexa-decanoyl-ACP (rxn05405)
  NADPH + H+ + 4-methyl-3-oxo-pentanoyl-ACP <=> NADP + 4-methyl-3-hydroxy-pentanoyl-ACP (rxn05410)
  NADPH + H+ + 6-methyl-3-oxo-heptanoyl-ACP <=> NADP + 6-methyl-3-hydroxy-heptanoyl-ACP (rxn05414)
  NADPH + H+ + 8-methyl-3-oxo-nonanoyl-ACP <=> NADP + 8-methyl-3-hydroxy-nonanoyl-ACP (rxn05418)
  NADPH + H+ + 10-methyl-3-oxo-undecanoyl-ACP <=> NADP + 10-methyl-3-hydroxy-undecanoyl-ACP (rxn05422)
  NADPH + H+ + 12-methyl-3-oxo-tridecanoyl-ACP <=> NADP + 12-methyl-3-hydroxy-tridecanoyl-ACP (rxn05426)
  NADPH + H+ + 14-methyl-3-oxo-pentadecanoyl-ACP <=> NADP + 14-methyl-3-hydroxy-pentadecanoyl-ACP (rxn05430)
  NADPH + H+ + 3-Oxooctodecanoyl-ACP <=> NADP + 3-Hydroxyoctodecanoyl-ACP (rxn05461)
3-oxoacyl-[acyl-carrier-protein] synthase, KASII (EC 2.3.1.41)
  Octanoyl-ACP + Malonyl-acyl-carrierprotein- <=> CO2 + 3-oxodecanoyl-acp + ACP (rxn05343)
  Myristoyl-ACP + Malonyl-acyl-carrierprotein- <=> CO2 + 3-oxohexadecanoyl-acp + ACP (rxn05344)
  Dodecanoyl-ACP + Malonyl-acyl-carrierprotein- <=> CO2 + 3-oxotetradecanoyl-acp + ACP (rxn05345)
  Butyryl-ACP + Malonyl-acyl-carrierprotein- <=> CO2 + 3-Oxohexanoyl-[acp] + ACP (rxn05346)
  Malonyl-acyl-carrierprotein- + Acetyl-ACP <=> CO2 + Acetoacetyl-ACP + ACP (rxn05347)
  Decanoyl-ACP + Malonyl-acyl-carrierprotein- <=> CO2 + 3-oxododecanoyl-acp + ACP (rxn05348)
  Acetyl-CoA + ACP <=> CoA + Acetyl-ACP (rxn05349)
  H+ + Hexanoyl-ACP + Malonyl-acyl-carrierprotein- <=> CO2 + 3-oxooctanoyl-acp + ACP (rxn05350)
  Malonyl-acyl-carrierprotein- + 2-methylbutyryl-ACP <=> CO2 + ACP + 4-methyl-3-oxo-hexanoyl-ACP (rxn05359)
  Malonyl-acyl-carrierprotein- + 4-methyl-hexanoyl-ACP <=> CO2 + ACP + 6-methyl-3-oxo-octanoyl-ACP (rxn05363)
  Malonyl-acyl-carrierprotein- + 6-methyl-octanoyl-ACP <=> CO2 + ACP + 8-methyl-3-oxo-decanoyl-ACP (rxn05367)
  Malonyl-acyl-carrierprotein- + 8-methyl-decanoyl-ACP <=> CO2 + ACP + 10-methyl-3-oxo-dodecanoyl-ACP (rxn05371)
  Malonyl-acyl-carrierprotein- + 10-methyl-dodecanoyl-ACP <=> CO2 + ACP + 12-methyl-3-oxo-tetra-decanoyl-ACP (rxn05375)
  Malonyl-acyl-carrierprotein- + 12-methyl-tetra-decanoyl-ACP <=> CO2 + ACP + 14-methyl-3-oxo-hexa-decanoyl-ACP (rxn05379)
  Malonyl-acyl-carrierprotein- + isovaleryl-ACP <=> CO2 + ACP + 5-methyl-3-oxo-hexanoyl-ACP (rxn05384)
  Malonyl-acyl-carrierprotein- + 5-methyl-hexanoyl-ACP <=> CO2 + ACP + 7-methyl-3-oxo-octanoyl-ACP (rxn05388)
  Malonyl-acyl-carrierprotein- + 7-methyl-octanoyl-ACP <=> CO2 + ACP + 9-methyl-3-oxo-decanoyl-ACP (rxn05392)
  Malonyl-acyl-carrierprotein- + 9-methyl-decanoyl-ACP <=> CO2 + ACP + 11-methyl-3-oxo-dodecanoyl-ACP (rxn05396)
  Malonyl-acyl-carrierprotein- + 11-methyl-dodecanoyl-ACP <=> CO2 + ACP + 13-methyl-3-oxo-tetra-decanoyl-ACP (rxn05400)
  Malonyl-acyl-carrierprotein- + 13-methyl-tetra-decanoyl-ACP <=> CO2 + ACP + 15-methyl-3-oxo-hexa-decanoyl-ACP (rxn05404)
  Malonyl-acyl-carrierprotein- + isobutyryl-ACP <=> CO2 + ACP + 4-methyl-3-oxo-pentanoyl-ACP (rxn05409)
  Malonyl-acyl-carrierprotein- + 4-methyl-pentanoyl-ACP <=> CO2 + ACP + 6-methyl-3-oxo-heptanoyl-ACP (rxn05413)
  Malonyl-acyl-carrierprotein- + 6-methyl-heptanoyl-ACP <=> CO2 + ACP + 8-methyl-3-oxo-nonanoyl-ACP (rxn05417)
  Malonyl-acyl-carrierprotein- + 8-methyl-nonanoyl-ACP <=> CO2 + ACP + 10-methyl-3-oxo-undecanoyl-ACP (rxn05421)
  Malonyl-acyl-carrierprotein- + 10-methyl-undecanoyl-ACP <=> CO2 + ACP + 12-methyl-3-oxo-tridecanoyl-ACP (rxn05425)
  Malonyl-acyl-carrierprotein- + 12-methyl-tridecanoyl-ACP <=> CO2 + ACP + 14-methyl-3-oxo-pentadecanoyl-ACP (rxn05429)
  hexadecanoyl-acp + Malonyl-acyl-carrierprotein- <=> CO2 + ACP + 3-Oxooctodecanoyl-ACP (rxn05460)
3-oxoacyl-[acyl-carrier-protein] synthase, KASIII (EC 2.3.1.41)
  Octanoyl-ACP + Malonyl-acyl-carrierprotein- <=> CO2 + 3-oxodecanoyl-acp + ACP (rxn05343)
  Myristoyl-ACP + Malonyl-acyl-carrierprotein- <=> CO2 + 3-oxohexadecanoyl-acp + ACP (rxn05344)
  Dodecanoyl-ACP + Malonyl-acyl-carrierprotein- <=> CO2 + 3-oxotetradecanoyl-acp + ACP (rxn05345)
  Butyryl-ACP + Malonyl-acyl-carrierprotein- <=> CO2 + 3-Oxohexanoyl-[acp] + ACP (rxn05346)
  Malonyl-acyl-carrierprotein- + Acetyl-ACP <=> CO2 + Acetoacetyl-ACP + ACP (rxn05347)
  Decanoyl-ACP + Malonyl-acyl-carrierprotein- <=> CO2 + 3-oxododecanoyl-acp + ACP (rxn05348)
  Acetyl-CoA + ACP <=> CoA + Acetyl-ACP (rxn05349)
  H+ + Hexanoyl-ACP + Malonyl-acyl-carrierprotein- <=> CO2 + 3-oxooctanoyl-acp + ACP (rxn05350)
  Malonyl-acyl-carrierprotein- + 2-methylbutyryl-ACP <=> CO2 + ACP + 4-methyl-3-oxo-hexanoyl-ACP (rxn05359)
  Malonyl-acyl-carrierprotein- + 4-methyl-hexanoyl-ACP <=> CO2 + ACP + 6-methyl-3-oxo-octanoyl-ACP (rxn05363)
  Malonyl-acyl-carrierprotein- + 6-methyl-octanoyl-ACP <=> CO2 + ACP + 8-methyl-3-oxo-decanoyl-ACP (rxn05367)
  Malonyl-acyl-carrierprotein- + 8-methyl-decanoyl-ACP <=> CO2 + ACP + 10-methyl-3-oxo-dodecanoyl-ACP (rxn05371)
  Malonyl-acyl-carrierprotein- + 10-methyl-dodecanoyl-ACP <=> CO2 + ACP + 12-methyl-3-oxo-tetra-decanoyl-ACP (rxn05375)
  Malonyl-acyl-carrierprotein- + 12-methyl-tetra-decanoyl-ACP <=> CO2 + ACP + 14-methyl-3-oxo-hexa-decanoyl-ACP (rxn05379)
  Malonyl-acyl-carrierprotein- + isovaleryl-ACP <=> CO2 + ACP + 5-methyl-3-oxo-hexanoyl-ACP (rxn05384)
  Malonyl-acyl-carrierprotein- + 5-methyl-hexanoyl-ACP <=> CO2 + ACP + 7-methyl-3-oxo-octanoyl-ACP (rxn05388)
  Malonyl-acyl-carrierprotein- + 7-methyl-octanoyl-ACP <=> CO2 + ACP + 9-methyl-3-oxo-decanoyl-ACP (rxn05392)
  Malonyl-acyl-carrierprotein- + 9-methyl-decanoyl-ACP <=> CO2 + ACP + 11-methyl-3-oxo-dodecanoyl-ACP (rxn05396)
  Malonyl-acyl-carrierprotein- + 11-methyl-dodecanoyl-ACP <=> CO2 + ACP + 13-methyl-3-oxo-tetra-decanoyl-ACP (rxn05400)
  Malonyl-acyl-carrierprotein- + 13-methyl-tetra-decanoyl-ACP <=> CO2 + ACP + 15-methyl-3-oxo-hexa-decanoyl-ACP (rxn05404)
  Malonyl-acyl-carrierprotein- + isobutyryl-ACP <=> CO2 + ACP + 4-methyl-3-oxo-pentanoyl-ACP (rxn05409)
  Malonyl-acyl-carrierprotein- + 4-methyl-pentanoyl-ACP <=> CO2 + ACP + 6-methyl-3-oxo-heptanoyl-ACP (rxn05413)
  Malonyl-acyl-carrierprotein- + 6-methyl-heptanoyl-ACP <=> CO2 + ACP + 8-methyl-3-oxo-nonanoyl-ACP (rxn05417)
  Malonyl-acyl-carrierprotein- + 8-methyl-nonanoyl-ACP <=> CO2 + ACP + 10-methyl-3-oxo-undecanoyl-ACP (rxn05421)
  Malonyl-acyl-carrierprotein- + 10-methyl-undecanoyl-ACP <=> CO2 + ACP + 12-methyl-3-oxo-tridecanoyl-ACP (rxn05425)
  Malonyl-acyl-carrierprotein- + 12-methyl-tridecanoyl-ACP <=> CO2 + ACP + 14-methyl-3-oxo-pentadecanoyl-ACP (rxn05429)
  hexadecanoyl-acp + Malonyl-acyl-carrierprotein- <=> CO2 + ACP + 3-Oxooctodecanoyl-ACP (rxn05460)
Malonyl CoA-acyl carrier protein transacylase (EC 2.3.1.39)
  2-Methylbutyryl-CoA + ACP <=> CoA + H+ + 2-methylbutyryl-ACP (rxn05358)
  Isovaleryl-CoA + ACP <=> CoA + H+ + isovaleryl-ACP (rxn05383)
  Isobutyryl-CoA + ACP <=> CoA + H+ + isobutyryl-ACP (rxn05408)
  CoA + 2 H+ + 12-methyl-tetra-decanoyl-ACP <=> fa4coa + ACP (rxn05451)
  CoA + 2 H+ + 14-methyl-hexa-decanoyl-ACP <=> fa12coa + ACP (rxn05452)
  CoA + 2 H+ + 13-methyl-tetra-decanoyl-ACP <=> fa3coa + ACP (rxn05453)
  CoA + 2 H+ + 15-methyl-hexa-decanoyl-ACP <=> fa11coa + ACP (rxn05454)
  CoA + 2 H+ + 12-methyl-tridecanoyl-ACP <=> fa1coa + ACP (rxn05455)
  CoA + 2 H+ + 14-methyl-pentadecanoyl-ACP <=> fa6coa + ACP (rxn05456)
  CoA + Myristoyl-ACP <=> Myristoyl-CoA + ACP (rxn05457)
  CoA + H+ + hexadecanoyl-acp <=> Palmitoyl-CoA + ACP (rxn05458)
  CoA + H+ + Octodecanoyl-ACP <=> strcoa + ACP (rxn05459)
  H+ + Malonyl-CoA + ACP <=> CoA + Malonyl-acyl-carrierprotein- (rxn05465)
Phosphate:acyl-ACP acyltransferase PlsX
  Glycerol-3-phosphate + Dodecanoyl-ACP <=> ACP + 1-dodecanoyl-sn-glycerol 3-phosphate (rxn08546)
  Glycerol-3-phosphate + Myristoyl-ACP <=> ACP + 1-tetradecanoyl-sn-glycerol 3-phosphate (rxn08547)
  2 H+ + Glycerol-3-phosphate + Tetradecenoyl-ACP <=> ACP + 1-tetradec-7-enoyl-sn-glycerol 3-phosphate (rxn08548)
  2 H+ + Glycerol-3-phosphate + Palmitoyl-ACP <=> ACP + 1-hexadecanoyl-sn-glycerol 3-phosphate (rxn08549)
  2 H+ + Glycerol-3-phosphate + Hexadecenoyl-ACP <=> ACP + 1-hexadec-9-enoyl-sn-glycerol 3-phosphate (rxn08550)
  H+ + Glycerol-3-phosphate + Octadecanoyl-ACP <=> ACP + 1-octadecanoyl-sn-glycerol 3-phosphate (rxn08551)
  2 H+ + Glycerol-3-phosphate + Octadecenoyl-ACP <=> ACP + 1-octadec-11-enoyl-sn-glycerol 3-phosphate (rxn08552)
  H+ + Glycerol-3-phosphate + Palmitoyl-CoA <=> CoA + 1-hexadecanoyl-sn-glycerol 3-phosphate (rxn10202)
  Glycerol-3-phosphate + Myristoyl-CoA <=> CoA + 1-tetradecanoyl-sn-glycerol 3-phosphate (rxn10203)
  Glycerol-3-phosphate + strcoa <=> CoA + 1-octadecanoyl-sn-glycerol 3-phosphate (rxn10204)
  Glycerol-3-phosphate + fa11coa <=> CoA + 1-isoheptadecanoyl-sn-glycerol 3-phosphate (rxn10205)
  Glycerol-3-phosphate + fa12coa <=> CoA + 1-anteisoheptadecanoyl-sn-glycerol 3-phosphate (rxn10206)
  Glycerol-3-phosphate + fa1coa <=> CoA + 1-isotetradecanoyl-sn-glycerol 3-phosphate (rxn10207)
  Glycerol-3-phosphate + fa3coa <=> CoA + 1-isopentadecanoyl-sn-glycerol 3-phosphate (rxn10208)
  Glycerol-3-phosphate + fa4coa <=> CoA + 1-anteisopentadecanoyl-sn-glycerol 3-phosphate (rxn10209)
  Glycerol-3-phosphate + fa6coa <=> CoA + 1-isohexadecanoyl-sn-glycerol 3-phosphate (rxn10210)
LSU ribosomal protein L32p
  (nothing) <=> Protein biosynthesis (rxn13782)

Class: Clustering-based subsystems > Fatty acid metabolic cluster